Tenofovir disoproxil maleate
KEGG drug D11391

Properties
- Formula: C19H30N5O10P. C4H4O4
- Exact mass: 635.1840
- Mol weight: 635.51

Efficacy
- Antiviral, Reverse transcriptase inhibitor

Targets
- HBV reverse transcriptase
- HIV-1 reverse transcriptase

Pathways of the targets
- Viral genome structure (ko03230)
- Viral replication (ko03240)
- Viral life cycle - HIV-1 (ko03250)
- Hepatitis B (ko05161)

Interactions
- Drug interaction

Class
- Antiviral
- DG01890  Nucleoside reverse transcriptase inhibitor (NRTI)
- DG03107  Anti-HIV agent
- DG01656  HIV reverse transcriptase inhibitor

Classification
- Anatomical Therapeutic Chemical (ATC) classification > J ANTIINFECTIVES FOR SYSTEMIC USE > J05 ANTIVIRALS FOR SYSTEMIC USE > J05A DIRECT ACTING ANTIVIRALS > J05AF Nucleoside and nucleotide reverse transcriptase inhibitors > J05AF07 Tenofovir disoproxil
- Drug groups > Antiviral > DG01890  Nucleoside reverse transcriptase inhibitor (NRTI) > DG01223  Tenofovir
- Drug groups > Antiviral > DG03107  Anti-HIV agent > DG01656  HIV reverse transcriptase inhibitor > DG01223  Tenofovir
- Antimicrobials > Antivirals > Genome replication inhibitor > HBV reverse transcriptase inhibitor
- New drug approvals in Europe [br08329.html] > European public assessment reports (EPAR) authorised medicine

Comment
- ATC code: J05AF07
- Chemical structure group: DG01223
- Product (DG01223): D01982<JP/US> D10605<JP/US>
- Product (mixture): D11395<US> D11396<US>

Cross-references
- CAS: 1276030-80-8
- PubChem: 384585369
